Outline of the DTSAs biosynthetic pathway in Dendrobium species
Recent Advances and New Insights in Genome Analysis and Transcriptomic Approaches to Reveal Enzymes Associated with the Biosynthesis of Dendrobine-Type Sesquiterpenoid Alkaloids (DTSAs) from the Last Decade. Xu Qian, et al. Molecules. 2024 Aug;29(16). PMC11356883, F4

Outline of the DTSAs biosynthetic pathway in Dendrobium species. (A) The proposed biosynthetic process of DTSAs. (B) Candidate genes involved in the backbone formation and post-modification were obtained from genomic and transcriptomic data of D. nobile. (C) The potential backbone structures that form intermediates. The orange labels indicate possible intermediates that have been isolated and identified, which may participate in this biosynthetic process. The dashed lines represent the hypothetical processes. The mauve dashed lines mean putative ways of forming intermediates through either oxidation or hydrolysis. The red letters of the functional groups are transitory putative modifications, representing the difference between intermediates with their potential backbone structures

Text mining of the figure suggests these Homo sapiens genes: AAT2, BCAT2, METTL23
